Entecavir (USP)
KEGG drug D04008
Also called: Entecavir hydrate (JAN); Baraclude (TN)

[Properties]
- Formula: C12H15N5O3. H2O
- Exact mass: 295.1281
- Mol weight: 295.29

[Efficacy]
- Antiviral, Reverse transcriptase inhibitor

[Diseases]
- Hepatitis B

[Targets]
- HBV reverse transcriptase

[Pathways of the targets]
- Viral genome structure (ko03230)
- Viral replication (ko03240)
- Hepatitis B (ko05161)

[Class]
- Antiviral
- DG01890  Nucleoside reverse transcriptase inhibitor (NRTI)

[Classification]
- Anatomical Therapeutic Chemical (ATC) classification > J ANTIINFECTIVES FOR SYSTEMIC USE > J05 ANTIVIRALS FOR SYSTEMIC USE > J05A DIRECT ACTING ANTIVIRALS > J05AF Nucleoside and nucleotide reverse transcriptase inhibitors > J05AF10 Entecavir
- USP drug classification > Antivirals > Anti-hepatitis B (HBV) Agents > Entecavir
- Therapeutic category of drugs in Japan > 6  Agents against pathologic organisms and parasites > 62  Chemotherapeutics > 625  Antivirals > 6250  Antivirals
- Drug groups > Antiviral > DG01890  Nucleoside reverse transcriptase inhibitor (NRTI) > DG00661  Entecavir
- Antimicrobials > Antivirals > Genome replication inhibitor > HBV reverse transcriptase inhibitor
- New drug approvals in the USA [br08319.html] > New molecular entities and new therapeutic biological products
- New drug approvals in Europe [br08329.html] > European public assessment reports (EPAR) authorised medicine
- New drug approvals in Japan [br08318.html] > Drugs with new active ingredients
- New drug approvals in the USA, Europe and Japan [br08328.html] > Approval dates by FDA, EMA and PMDA

[Comment]
- Therapeutic category: 6250
- ATC code: J05AF10
- Chemical structure group: DG00661
- Product (DG00661): D07896<US> D04008<JP/US>

[Cross-references]
- CAS: 209216-23-9
- PubChem: 17398002
- LigandBox: D04008
